# (L-Lysyl)adenylate + [L-Lysyl-carrier protein] <=> AMP + L-Lysyl-[L-lysyl-carrier protein]
KEGG reaction R13536

Equation
(L-Lysyl)adenylate + [L-Lysyl-carrier protein] <=> AMP + L-Lysyl-[L-lysyl-carrier protein]

Compounds
  AMP (C00020, C10H14N5O7P)
  L-Lysyl-[L-lysyl-carrier protein] (C23045)
  [L-Lysyl-carrier protein] (C23047)
  (L-Lysyl)adenylate (C23065, C16H26N7O8P)

Enzymes
  L-lysine---[L-lysyl-carrier protein] ligase (EC 6.2.1.77)

Comment
  the second step of two-step reaction (see R13534, R13535+R13536)
